2,6-dioxo-6-phenylhexanoate:NADP+ delta2-oxidoreductase
KEGG reaction R03463

[Equation]
2,6-Dioxo-6-phenylhexanoate + NADP+ <=> 2-Hydroxy-6-oxo-6-phenylhexa-2,4-dienoate + NADPH + H+

[Compounds]
- NADPH (C00005, C21H30N7O17P3)
- NADP+ (C00006, C21H29N7O17P3)
- H+ (C00080, H)
- 2-Hydroxy-6-oxo-6-phenylhexa-2,4-dienoate (C01273, C12H10O4)
- 2,6-Dioxo-6-phenylhexanoate (C03750, C12H12O4)

[Substrate-product pairs]
- NADPH / NADP+ (RC00001)
- 2-Hydroxy-6-oxo-6-phenylhexa-2,4-dienoate / 2,6-Dioxo-6-phenylhexanoate (RC00935)

[Enzymes]
- 2-hydroxy-6-oxo-6-phenylhexa-2,4-dienoate reductase (EC 1.3.1.40)

[Cross-references]
- RHEA: 24271
